Pathway figure: Metabolic pathway for organophosphate flame-retardant degradation evolved in Sphingobium sp
Paper: Broad Substrate
Specificity and High Catalytic Activity
of Sphingomonadaceae PhoK-Type Phosphatases
Implicated in Flame-Retardant Degradation. Landry Freeman, et al. ACS Omega. 2025 Aug 29;10(36). PMC12444516, F1

Caption: (a) Metabolic pathway for organophosphate flame-retardant degradation evolved in Sphingobium sp. TCM1. (b) Phosphomonoesters tested in this work
